Drug: Selodenoson (USAN/INN)
KEGG drug D05818

[Properties]
* Formula: C17H24N6O4
* Exact mass: 376.1859
* Mol weight: 376.41

[Efficacy]
* Antiarrhythmic, Adenosine A1 receptor agonist

[Targets]
* ADORA1

[Pathways of the targets]
* Neuroactive ligand-receptor interaction (hsa04080)
* Renin secretion (hsa04924)

[Classification]
* Target-based classification of drugs > G Protein-coupled receptors > Rhodopsin family > Adenosine > ADORA1

[Comment]
* Adenosine derivative
* Management of atrial fibrillation and atrial flutter

[Cross-references]
* CAS: 110299-05-3
* PubChem: 47207479
* ChEBI: 229849
* LigandBox: D05818
